N(6)-acetyl-L-lysyl-[protein] + O2 + H2O = acetamide + (S)-2-amino-6-oxohexanoyl-[protein] + H2O2
Rhea reaction RHEA:51648

Left side:
- N(6)-acetyl-L-lysyl-[protein]: GENERIC:10731; reactive part N(6)-acetyl-L-lysine residue (CHEBI:61930)
- O2 [dioxygen]: CHEBI:15379; formula O2, charge 0; SMILES O=O
- H2O [water]: CHEBI:15377; formula H2O, charge 0; SMILES O
Right side:
- acetamide: CHEBI:27856; formula C2H5NO, charge 0; SMILES CC(N)=O
- (S)-2-amino-6-oxohexanoyl-[protein]: GENERIC:12448; reactive part (S)-2-amino-6-oxohexanoate residue (CHEBI:131803)
- H2O2 [hydrogen peroxide]: CHEBI:16240; formula H2O2, charge 0; SMILES OO
Reaction SMILES (left to right): *N[C@@H](CCCCNC(C)=O)C(*)=O.O=O.[H]O[H]>>CC(N)=O.*N[C@@H](CCCC([H])=O)C(*)=O.[H]OO[H]
Status: approved, chemically balanced.
Cross-references: MetaCyc RXN-18454

Enzymes curated in Swiss-Prot (4 proteins, 3 organisms):
- Homo sapiens (Human): LOXL3, Lysyl oxidase homolog 3 (P58215; experimental; PMID:28065600)
- Danio rerio (Zebrafish) (Brachydanio rerio): loxl3b, Lysyl oxidase homolog 3B (B8A4W9; by similarity); loxl3a, Lysyl oxidase homolog 3A (F1RD85; by similarity)
- Mus musculus (Mouse): Loxl3, Lysyl oxidase homolog 3 (Q9Z175; by similarity)

Literature: PMID:28065600
